Digitalose
KEGG compound C08235
Also called: beta-D-Digitalopyranose

## Properties
- Formula: C7H14O5
- Exact mass: 178.0841
- Mol weight: 178.18

## Cross-references
- CAS: 4481-08-7
- PubChem: 10434
- ChEBI: 10368
- KNApSAcK: C00001116
- NIKKAJI: J2.765.417G
